Prenylquinone biosynthesis: steps and enzymes across species

Class: Cofactor biosynthesis. Curated in 4 organisms.

Members:
- 4-hydroxyphenylpyruvate dioxygenase (EC 1.13.11.27), 4 proteins: 3-(4-hydroxyphenyl)pyruvate + O2 = homogentisate + CO2
